Data on one enzyme class from the literature (BRENDA) (part 2 of 16)
Reaction: endonucleolytic cleavage of RNA, removing 5'-extranucleotides from tRNA precursor

Reaction and mechanism:
- endonucleolytic cleavage of RNA, removing 5'-extranucleotides from tRNA precursor (an RNA-containing enzyme, essential for tRNA processing, generates 5'-termini or mature tRNA molecules structure-function study, substrate recognition and catalytic mechanism of the ribozyme); Bacillus subtilis, Escherichia coli [Kurz 2000]
- endonucleolytic cleavage of RNA, removing 5'-extranucleotides from tRNA precursor (an RNA-containing enzyme, essential for tRNA processing, generates 5'-termini or mature tRNA molecules, RNA-based catalytic mechanism); Saccharomyces cerevisiae [Thomas 2000b]
- endonucleolytic cleavage of RNA, removing 5'-extranucleotides from tRNA precursor (an RNA-containing enzyme, essential for tRNA processing, generates 5'-termini or mature tRNA molecules, amino acids residues Arg90, Arg107, Lys123, Arg176, and Lys196 are involved in interaction with enzyme RNA or with the pre-tRNA); Pyrococcus horikoshii [Takagi 2004]
- endonucleolytic cleavage of RNA, removing 5'-extranucleotides from tRNA precursor (an RNA-containing enzyme, essential for tRNA processing, generates 5'-termini or mature tRNA molecules, chloroplast enzyme does not use the ribozyme-type pre-tRNA cleavage mechanism, distinct from bacterial reaction mechanism); Spinacia oleracea [Thomas 2000a]
- endonucleolytic cleavage of RNA, removing 5'-extranucleotides from tRNA precursor (an RNA-containing enzyme, essential for tRNA processing, generates 5'-termini or mature tRNA molecules, cleavage of ssRNA, mechanism); Bacillus subtilis, Escherichia coli [Hansen 2001]
- endonucleolytic cleavage of RNA, removing 5'-extranucleotides from tRNA precursor (an RNA-containing enzyme, essential for tRNA processing, generates 5'-termini or mature tRNA molecules, conserved residues in J5/15 are responsible for substrate affinity and specificity of the ribozyme, nucleotide base N(-1) is involved in substrate recognition in bacteria and archea); Escherichia coli [Zahler 2003]
- endonucleolytic cleavage of RNA, removing 5'-extranucleotides from tRNA precursor (an RNA-containing enzyme, essential for tRNA processing, generates 5'-termini or mature tRNA molecules, non-RNA-based cleavage mechanism, structure-function relationship of eukaryotic enzymes); Spinacia oleracea [Xiao 2001]
- endonucleolytic cleavage of RNA, removing 5'-extranucleotides from tRNA precursor (an RNA-containing enzyme, essential for tRNA processing, generates 5'-termini or mature tRNA molecules, reaction mechanism in 3 consecutive steps: pre-tRNA binding, hydrolysis of the scissile phosphodiester bond, generating a 3'-hydroxyl and a 5'-phosphate group, possibly via a trigonal bipyramide, intermediate, and the dissociation of the mature tRNA and the 5'-leader product, structure-function relationship of eukaryotic enzymes); Homo sapiens [Xiao 2001]
- endonucleolytic cleavage of RNA, removing 5'-extranucleotides from tRNA precursor (an RNA-containing enzyme, essential for tRNA processing, generates 5'-termini or mature tRNA molecules, reaction mechanism in 3 consecutive steps: pre-tRNA binding, hydrolysis of the scissile phosphodiester bond, generating a 3'-hydroxyl and a 5'-phosphate group, possibly via a trigonal bipyramide, intermediate, and the dissociation of the mature tRNA and the 5'-leader product, substrate recognition mechanism, overview, structure-function realtionship of eukaryotic enzymes); Saccharomyces cerevisiae [Xiao 2001]
- endonucleolytic cleavage of RNA, removing 5'-extranucleotides from tRNA precursor (an RNA-containing enzyme, essential for tRNA processing, generates 5'-termini or mature tRNA molecules, secondary structural features, e.g. helix P4, sequence J5/15 or J18/2 in the RNA portion of the enzyme, are important for catalysis); Escherichia coli [Christian 2002a]
- endonucleolytic cleavage of RNA, removing 5'-extranucleotides from tRNA precursor (an RNA-containing enzyme, essential for tRNA processing, generates 5'-termini or mature tRNA molecules, structure-function study, substrate recognition and catalytic mechanism of the ribozyme); Staphylococcus aureus [Kurz 2000]
- endonucleolytic cleavage of RNA, removing 5'-extranucleotides from tRNA precursor (an RNA-containing enzyme, essential for tRNA processing, generates 5'-termini or mature tRNA molecules, substrate recognition mechanism, detection methods, the RNA and protein subunits cooperate to bind different portions of the substrate structure, with the RNA subunit predominantly interacting with the mature domain of tRNA and the protein interacting with the 5'-leader sequence, substrate recognition and binding, reaction mechanism and detection methods); Bacillus subtilis [Christian 2002b]
- endonucleolytic cleavage of RNA, removing 5'-extranucleotides from tRNA precursor (an RNA-containing enzyme, essential for tRNA processing, generates 5'-termini or mature tRNA molecules, substrate recognition, enzyme possesses a single-stranded RNA binding cleft that interacts with the unpaired 5'-leader); Bacillus subtilis [Xiao 2001]
- endonucleolytic cleavage of RNA, removing 5'-extranucleotides from tRNA precursor (an RNA-containing enzyme, essential for tRNA processing, generates 5'-termini or mature tRNA molecules, tRNA precursor substrate recognition and cleavage mechanism); Cyanophora paradoxa, Homo sapiens, Methanothermobacter thermautotrophicus, Spinacia oleracea, Nicotiana tabacum [Xiao 2002]
- endonucleolytic cleavage of RNA, removing 5'-extranucleotides from tRNA precursor (an RNA-containing enzyme, essential for tRNA processing, generates 5'-termini or mature tRNA molecules, tRNA precursor substrate recognition and cleavage mechanism, CR-IV region is imporatnt for tRNA binding); Bacillus subtilis [Xiao 2002]
- endonucleolytic cleavage of RNA, removing 5'-extranucleotides from tRNA precursor (an RNA-containing enzyme, essential for tRNA processing, generates 5'-termini or mature tRNA molecules, tRNA precursor substrate recognition and cleavage mechanism, CR-IV region is important for tRNA binding); Escherichia coli [Xiao 2002]
- endonucleolytic cleavage of RNA, removing 5'-extranucleotides from tRNA precursor (an RNA-containing enzyme, essential for tRNA processing, generates 5'-termini or mature tRNA molecules, tRNA precursor substrate recognition and cleavage mechanism, structure-function relationship of the RNA subunit); Saccharomyces cerevisiae [Xiao 2002]
- endonucleolytic cleavage of RNA, removing 5'-extranucleotides from tRNA precursor (an RNA-containing enzyme, essential for tRNA processing, generates 5'-termini or mature tRNA molecules, the RNA subunit is essential for catalytic activity, divalent metal ion-dependent in-line SN2 displacement mechanism); Cyanophora paradoxa, Bacillus subtilis, Mus musculus, Escherichia coli, Homo sapiens, Leishmania sp. [Gopalan 2002]
- endonucleolytic cleavage of RNA, removing 5'-extranucleotides from tRNA precursor (an RNA-containing enzyme, essential for tRNA processing, generates 5'-termini or mature tRNA molecules, the RNA subunit is essential for catalytic activity, except for the mitochondrial enzyme, divalent metal ion-dependent in-line SN2 displacement mechanism); Trypanosoma sp. [Gopalan 2002]

Enzyme: EC 3.1.26.5: ribonuclease P.
Protein:
- further papers [Honda 2010, Kosaka 2010, Lai 2010a, Xu 2009, Koutmou 2010a, McClain 2010a, Holzmann 2009, Lundblad 2010, Cuzic-Feltens 2009, Hands-Taylor 2010, Mohanty 2010, Fujimoto 2009, Koutmou 2010b, Bai 2010, Ellis 2009, Marvin 2009, Hsieh 2009b, Stamatopoulou 2010, Hara 2011, Hsieh 2010, Cho 2011, Gobert 2010, Jarrous 2010, Sinapah 2011, Reiner 2011]
- further papers [McClain 2010b, Bai 2011, Kazantsev 2011, Koutmou 2011, Marvin 2011a, Marvin 2011b, Terada 2007, Terada 2006, Hazeyama 2013, Ueda 2014, Lai 2010b, Ma 2014, Ishihara 2012, Yandek 2013, Wu 2012, Singh 2013, Bai 2012, Goessringer 2012, Chen 2010, Krehan 2012, Lai 2014, Zeng 2012, Howard 2013, Jiang 2012, Khanova 2012]
- further papers [Paul 2001b, Niland 2016, Derksen 2015, Perederina 2018, Bonnard 2016, Walczyk 2016b]
- calf; Bos taurus [Altman 1989a, Akaboshi 1980]
- enzyme is a catalytically active RNA with only a small additional protein subunit; Bacillus subtilis [Xiao 2001]
- enzyme is a catalytically active RNA, at least 2 isoforms with different substrate specificities; Bacteria [Xiao 2001]
- enzyme is not a RNA-dependent ribozyme, but may contain an RNA component; Trypanosoma brucei [Salavati 2001]
- formerly Methanobacterium thermoautotrophicum strain DELTAH, type A enzyme; Methanothermobacter thermautotrophicus [Andrews 2001]
- gene rnpA encodes C5 protein, gene mpB encodes the catalytic M1 RNA subunit; Escherichia coli, Escherichia coli MG1693 [Agrawal 2015]
- gene rnpB encoding the RNA subunit, gene rnpA encoding the protein subunit; Escherichia coli [Goessringer 2012]
- gene rnpB, type A enzyme; Escherichia coli [Gopalan 2002]
- gene rnpB, type B enzyme; Bacillus subtilis [Gopalan 2002]
- genes PRORP1 and PRORP2; Trypanosoma brucei [Taschner 2012]
- strain 1A40; Bacillus subtilis, Bacillus subtilis 168 [Seif 2008]
- strain OT3; Pyrococcus horikoshii, Pyrococcus horikoshii OT-3 [Fukuhara 2006, Kakuta 2005, Kawano 2006, Numata 2004]
- strain PCC 6803; Synechocystis sp. [Pascual 1996]
- the B-type enzyme is a ribonucleoprotein; Bacillus subtilis [Krasilnikov 2003]
- the catalytic RNA component is encoded by the gene rnpB and the protein moiety by gene rnpA; Escherichia coli [Turrini 2012]
- type M enzyme; Methanocaldococcus jannaschii [Andrews 2001]
- wild-type strain and temperature-sensitive mutant that is defective in RNase P activity; Escherichia coli [Sakamoto 1983]
- wild-type strain and two temperature-sensitive mutant strains, ts241 and ts709; Escherichia coli [Kole 1980]
- aq_880 (O67035); Aquifex aeolicus [Nickel 2017]
- OT_ostta13g00760 (Q00XA5) (component RNPA); Ostreococcus tauri, Ostreococcus tauri RCC745 [Lai 2011]
- POP1 (L0N807) (AtPop1p protein with RNase P activity); Arabidopsis thaliana [Krehan 2012]
- POP1 (Q99575), POP4 (O95707), POP5 (Q969H6), POP7 (O75817), RPP14 (O95059), RPP21 (Q9H633), RPP25 (Q9BUL9), RPP30 (P78346), RPP38 (P78345), RPP40 (O75818) (human RNase P consists of a catalytic RNA moiety and about 10 protein subunits; POP1 (Q99575), POP4 (O95707), POP5 (Q969H6), POP7 (O75817), RPP14 (O95059), RPP21 (Q9H633), RPP25 (Q9BUL9), RPP30 (P78346), RPP38 (P78345) and RPP40 (O75818)); Homo sapiens [Liu 2016]
- PRORP1 (Q66GI4); Arabidopsis thaliana [Gobert 2013, Howard 2013, Howard 2015, Zhou 2015]
- PRORP3 (F4JKB6); Arabidopsis thaliana [Walczyk 2016a]
- PRORP3 (F4JKB6), PRORP1 (Q66GI4), PRORP2 (Q680B9); Arabidopsis thaliana [Goessringer 2017]
- rnp1 (O28362); Archaeoglobus fulgidus [Sidote 2003, Sidote 2004]
- rnp1 (O59425); Pyrococcus horikoshii [Honda 2008]
- rnp1 (O59425), rnp2 (O59150), rnp3 (O59543), rnp4 (O59248), rpl7ae (P62009) (O59425: ribonuclease P protein component 1 (PhoRpp29), O59150: ribonuclease P protein component 2 (PhoPop5), O59543: ribonuclease P protein component 3 (PhoRpp30), O59248: ribonuclease P protein component 4 (RPP21), 50S ribosomal protein L7Ae (PhoRpp38). RNase P consists of a catalytic RNase P RNA (PhopRNA) and five protein cofactors designated PhoPop5, PhoRpp21, PhoRpp29, PhoRpp30, and PhoRpp38); Pyrococcus horikoshii [Kouzuma 2003, Zwieb 2011]
- rnp2 (O59150) (AND O59425 AND O59248 AND O59543 AND P62009 RNase P consists of RNase P RNA (PhopRNA) and five protein cofactors: O59150 (PhoPop5), O59425 (PhoRpp29), O59248 (PhoRpp21), O59543 (PhoRpp30) and P62009 (PhoRpp38)); Pyrococcus horikoshii [Kimura 2017]
- rnp2 (O59150), rnp4 (O59248), rnp1 (O59425), rnp3 (O59543), rpl7ae (P62009) (rnp2 (O59150), rnp4 (O59248), rnp1 (O59425), rnp3 (O59543), rpl7ae (P62009): the enzyme consists of a catalytic RNase P RNA and five protein cofactors designated PhoPop5 (O59150), PhoRpp21 (O59248), PhoRpp29 (O59425), PhoRpp30 (O59543), and PhoRpp38 (P62009); rnp1 (O59425), rnp2 (O59150), rnp3 (O59543), rnp4 (O59248), rpl7ae (P62009): O59425: ribonuclease P protein component 1 (PhoRpp29), O59150: ribonuclease P protein component 2 (PhoPop5), O59543: ribonuclease P protein component 3 (PhoRpp30), O59248: ribonuclease P protein component 4 (RPP21), 50S ribosomal protein L7Ae (PhoRpp38). RNase P consists of a catalytic RNase P RNA (PhopRNA) and five protein cofactors designated PhoPop5, PhoRpp21, PhoRpp29, PhoRpp30, and PhoRpp38); Pyrococcus horikoshii [Gao 2017]
- rnp2 (Q8U151); Pyrococcus furiosus [Wilson 2006]
- rnp3 (O59543) (strain OT3); Pyrococcus horikoshii, Pyrococcus horikoshii OT-3 [Takagi 2004]
- rnp4 (Q8U0H6); Pyrococcus furiosus [Amero 2008]
- rnpA (B0V5R2) (consists of a catalytic RNA component (M1 or rnpB) and B0V5R2: Ribonuclease P protein component); Acinetobacter baumannii, Acinetobacter baumannii ATCC 17978 [Davies-Sala 2018]
- rnpA (P25814); Bacillus subtilis [Henkels 2005]
- rnpA (P43039) (ribonuclease P protein component); Mycoplasma capricolum [Peters 2008]
- rnpA (P47703) (ribonuclease P protein component); Mycoplasma genitalium [Peters 2008]
- rnpA (P75111) (ribonuclease P protein component); Mycoplasma pneumoniae [Peters 2008]
- rnpA (P9WGZ3) (the enzyme consists of a catalytic RNA component (M1 or rnpB) and a protein subunit rnpA (P9WGZ3)); Mycobacterium tuberculosis, Mycobacterium tuberculosis H37Rv [Singh 2016]
- rnpA (Q4A5G4) (ribonuclease P protein component); Mycoplasmopsis synoviae [Peters 2008]
- rnpA (Q4A750) (ribonuclease P protein component); Mycoplasma hyopneumoniae [Peters 2008]
- rnpA (Q6KH14) (ribonuclease P protein component); Mesomycoplasma mobile [Peters 2008]
- rnpA (Q6MRS3) (ribonuclease P protein component; subspecies Mycoplasma mycoides mycoides SC); Mycoplasma mycoides [Peters 2008]
- rnpA (Q8EU90) (ribonuclease P protein component); Malacoplasma penetrans [Peters 2008]
- rnpA (Q98R57) (ribonuclease P protein component); Mycoplasmopsis pulmonis [Peters 2008]
- rnpA (Q9PPN6) (ribonuclease P protein component); Ureaplasma parvum [Peters 2008]
- rnpA (Q9X1H4); Thermotoga maritima, Thermotoga maritima DSM 3109 [Reiter 2012, Madrigal-Carrillo 2019]
- rpl7ae (P62426), rnp2 (P60780), rnp3 (P60781), rnp1 (P60832), rnp4 (P62378) (P62426: ribosomal protein L7Ae, P60780: subunit Pop5, P60781: subunit rnp3, P60832: subunit rnp1, P62378: subunit rnp4); Methanococcus maripaludis [Cho 2010]

References:
[Altman 1989a] Altman, S. Ribonuclease P: an enzyme with a catalytic RNA subunit (1989), Adv. Enzymol. Relat. Areas Mol. Biol., 62, 1-36.
[Sakamoto 1983] Sakamoto, H.; Kimura, N.; Nagawa, F.; Shimura, Y. Nucleotide sequence and stability of the RNA component of RNase P from a temperature-sensitive mutant of E. coli (1983), Nucleic Acids Res., 11, 8237-8251.
[Kole 1980] Kole, R.; Baer, M.F.; Stark, B.C.; Altman, S. E. coli RNAase P has a required RNA component in vivo (1980), Cell, 19, 881-887.
[Akaboshi 1980] Akaboshi, E.; Guerrier-Takada, C.; Altman, S. Veal heart ribonuclease P has an essential RNA component (1980), Biochem. Biophys. Res. Commun., 96, 831-837.
[Pascual 1996] Pascual, A.; Vioque, A. Cloning, purification and characterization of the protein subunit of ribonuclease P from the cyanobacterium Synechocystis sp. PCC 6803 (1996), Eur. J. Biochem., 241, 17-24.
[Xiao 2002] Xiao, S.; Scott, F.; Fierke, C.A.; Engelke, D.R. Eukaryotic ribonuclease P: a plurality of ribonucleoprotein enzymes (2002), Annu. Rev. Biochem., 71, 165-189.
[Takagi 2004] Takagi, H.; Watanabe, M.; Kakuta, Y.; Kamachi, R.; Numata, T.; Tanaka, I.; Kimura, M. Crystal structure of the ribonuclease P protein Ph1877p from hyperthermophilic archaeon Pyrococcus horikoshii OT3 (2004), Biochem. Biophys. Res. Commun., 319, 787-794.
[Andrews 2001] Andrews, A.J.; Hall, T.A.; Brown, J.W. Characterization of RNase P holoenzymes from Methanococcus jannaschii and Methanothermobacter thermoautotrophicus (2001), Biol. Chem., 382, 1171-1177.
[Kurz 2000] Kurz, J.C.; Fierke, C.A. Ribonuclease P: a ribonucleoprotein enzyme (2000), Curr. Opin. Chem. Biol., 4, 553-558.
[Christian 2002a] Christian, E.L.; Kaye, N.M.; Harris, M.E. Evidence for a polynuclear metal ion binding site in the catalytic domain of ribonuclease P RNA (2002), EMBO J., 21, 2253-2262.
[Gopalan 2002] Gopalan, V.; Vioque, A.; Altman, S. RNase P: variations and uses (2002), J. Biol. Chem., 277, 6759-6762.
[Xiao 2001] Xiao, S.; Houser-Scott, F.; Engelke, D.R. Eukaryotic ribonuclease P: increased complexity to cope with the nuclear pre-tRNA pathway (2001), J. Cell. Physiol., 187, 11-20.
[Christian 2002b] Christian, E.L.; Zahler, N.H.; Kaye, N.M.; Harris, M.E. Analysis of substrate recognition by the ribonucleoprotein endonuclease RNase P (2002), Methods, 28, 307-322.
[Salavati 2001] Salavati, R.; Panigrahi, A.K.; Stuart, K.D. Mitochondrial ribonuclease P activity of Trypanosoma brucei (2001), Mol. Biochem. Parasitol., 115, 109-117.
[Hansen 2001] Hansen, A.; Pfeiffer, T.; Zuleeg, T.; Limmer, S.; Ciesiolka, J.; Feltens, R.; Hartmann, R.K. Exploring the minimal substrate requirements for trans-cleavage by RNase P holoenzymes from Escherichia coli and Bacillus subtilis (2001), Mol. Microbiol., 41, 131-143.
[Krasilnikov 2003] Krasilnikov, A.S.; Yang, X.; Pan, T.; Mondragon, A. Crystal structure of the specificity domain of ribonuclease P (2003), Nature, 421, 760-764.
[Thomas 2000a] Thomas, B.C.; Li, X.; Gegenheimer, P. Chloroplast ribonuclease P does not utilize the ribozyme-type pre-tRNA cleavage mechanism (2000), RNA, 6, 545-553.
[Thomas 2000b] Thomas, B.C.; Chamberlain, J.; Engelke, D.R.; Gegenheimer, P. Evidence for an RNA-based catalytic mechanism in eukaryotic nuclear ribonuclease P (2000), RNA, 6, 554-562.
[Zahler 2003] Zahler, N.H.; Christian, E.L.; Harris, M.E. Recognition of the 5' leader of pre-tRNA substrates by the active site of ribonuclease P (2003), RNA, 9, 734-745.
[Fukuhara 2006] Fukuhara, H.; Kifusa, M.; Watanabe, M.; Terada, A.; Honda, T.; Numata, T.; Kakuta, Y.; Kimura, M. A fifth protein subunit Ph1496p elevates the optimum temperature for the ribonuclease P activity from Pyrococcus horikoshii OT3 (2006), Biochem. Biophys. Res. Commun., 343, 956-964.
[Kakuta 2005] Kakuta, Y.; Ishimatsu, I.; Numata, T.; Kimura, K.; Yao, M.; Tanaka, I.; Kimura, M. Crystal structure of a ribonuclease P protein Ph1601p from Pyrococcus horikoshii OT3: an archaeal homologue of human nuclear ribonuclease P protein Rpp21 (2005), Biochemistry, 44, 12086-12093.
[Henkels 2005] Henkels, C.H.; Oas, T.G. Thermodynamic characterization of the osmolyte- and ligand-folded states of Bacillus subtilis ribonuclease P protein (2005), Biochemistry, 44, 13014-13026.
[Kawano 2006] Kawano, S.; Nakashima, T.; Kakuta, Y.; Tanaka, I.; Kimura, M. Crystal structure of protein Ph1481p in complex with protein Ph1877p of archaeal RNase P from Pyrococcus horikoshii OT3: implication of dimer formation of the holoenzyme (2006), J. Mol. Biol., 357, 583-591.
[Wilson 2006] Wilson, R.C.; Bohlen, C.J.; Foster, M.P.; Bell, C.E. Structure of Pfu Pop5, an archaeal RNase P protein (2006), Proc. Natl. Acad. Sci. USA, 103, 873-878.
[Numata 2004] Numata, T.; Ishimatsu, I.; Kakuta, Y.; Tanaka, I.; Kimura, M. Crystal structure of archaeal ribonuclease P protein Ph1771p from Pyrococcus horikoshii OT3: an archaeal homolog of eukaryotic ribonuclease P protein Rpp29 (2004), RNA, 10, 1423-1432.
[Amero 2008] Amero, C.D.; Boomershine, W.P.; Xu, Y.; Foster, M. Solution structure of Pyrococcus furiosus RPP21, a component of the archaeal RNase P holoenzyme, and interactions with its RPP29 protein partner (2008), Biochemistry, 47, 11704-11710.
[Peters 2008] Peters, I.R.; Helps, C.R.; McAuliffe, L.; Neimark, H.; Lappin, M.R.; Gruffydd-Jones, T.J.; Day, M.J.; Hoelzle, L.E.; Willi, B.; Meli, M.; Hofmann-Lehmann, R.; Tasker, S. RNase P RNA gene (rnpB) phylogeny of Hemoplasmas and other Mycoplasma species (2008), J. Clin. Microbiol., 46, 1873-1877.
[Honda 2008] Honda, T.; Kakuta, Y.; Kimura, K.; Saho, J.; Kimura, M. Structure of an archaeal homolog of the human protein complex Rpp21-Rpp29 that is a key core component for the assembly of active ribonuclease P (2008), J. Mol. Biol., 384, 652-662.
[Seif 2008] Seif, E.; Altman, S. RNase P cleaves the adenine riboswitch and stabilizes pbuE mRNA in Bacillus subtilis (2008), RNA, 14, 1237-1243.
[Honda 2010] Honda, T.; Hara, T.; Nan, J.; Zhang, X.; Kimura, M. Archaeal homologs of human RNase P protein pairs Pop5 with Rpp30 and Rpp21 with Rpp29 work on distinct functional domains of the RNA subunit (2010), Biosci. Biotechnol. Biochem., 74, 266-273.
[Kosaka 2010] Kosaka, S.; Hada, K.; Nakashima, T.; Kimura, M. Structural changes in ribonuclease P RNA in the hyperthermophilic archaeon Pyrococcus horikoshii OT3 induced on interaction with proteins (2010), Biosci. Biotechnol. Biochem., 74, 394-396.
[Lai 2010a] Lai, L.B.; Vioque, A.; Kirsebom, L.A.; Gopalan, V. Unexpected diversity of RNase P, an ancient tRNA processing enzyme: challenges and prospects (2010), FEBS Lett., 584, 287-296.
[Xu 2009] Xu, Y.; Amero, C.D.; Pulukkunat, D.K.; Gopalan, V.; Foster, M.P. Solution structure of an archaeal RNase P binary protein complex: formation of the 30-kDa complex between Pyrococcus furiosus RPP21 and RPP29 is accompanied by coupled protein folding and highlights critical features for protein-protein and protein-RNA in (2009), J. Mol. Biol., 393, 1043-1055.
[Koutmou 2010a] Koutmou, K.S.; Zahler, N.H.; Kurz, J.C.; Campbell, F.E.; Harris, M.E.; Fierke, C.A. Protein-precursor tRNA contact leads to sequence-specific recognition of 5 leaders by bacterial ribonuclease P (2010), J. Mol. Biol., 396, 195-208.
[McClain 2010a] McClain, W.H.; Lai, L.B.; Gopalan, V. Trials, travails and triumphs: an account of RNA catalysis in RNase P (2010), J. Mol. Biol., 397, 627-646.
[Holzmann 2009] Holzmann, J.; Rossmanith, W. tRNA recognition, processing, and disease: hypotheses around an unorthodox type of RNase P in human mitochondria (2009), Mitochondrion, 9, 284-288.
[Lundblad 2010] Lundblad, E.W.; Altman, S. Inhibition of gene expression by RNase P (2010), New Biotechnol., 27, 212-221.
[Cuzic-Feltens 2009] Cuzic-Feltens, S.; Weber, M.H.; Hartmann, R.K. Investigation of catalysis by bacterial RNase P via LNA and other modifications at the scissile phosphodiester (2009), Nucleic Acids Res., 37, 7638-7653.
[Hands-Taylor 2010] Hands-Taylor, K.L.; Martino, L.; Tata, R.; Babon, J.J.; Bui, T.T.; Drake, A.F.; Beavil, R.L.; Pruijn, G.J.; Brown, P.R.; Conte, M.R. Heterodimerization of the human RNase P/MRP subunits Rpp20 and Rpp25 is a prerequisite for interaction with the P3 arm of RNase MRP RNA (2010), Nucleic Acids Res., 38, 4052-4066.
[Mohanty 2010] Mohanty, B.K.; Kushner, S.R. Processing of the Escherichia coli leuX tRNA transcript, encoding tRNA(Leu5), requires either the 3-->5 exoribonuclease polynucleotide phosphorylase or RNase P to remove the Rho-independent transcription terminator (2010), Nucleic Acids Res., 38, 597-607.
[Fujimoto 2009] Fujimoto, A.; Kikuchi, Y.; Tanaka, T. Substrate recognition of pre-tRNA by ribonuclease P-subsite model of natural ribozyme originated from Escherichia coli (2009), Nucleic Acids Symp. Ser., 53, 35-36.
[Koutmou 2010b] Koutmou, K.S.; Casiano-Negroni, A.; Getz, M.M.; Pazicni, S.; Andrews, A.J.; Penner-Hahn, J.E.; Al-Hashimi, H.M.; Fierke, C.A. NMR and XAS reveal an inner-sphere metal binding site in the P4 helix of the metallo-ribozyme ribonuclease P (2010), Proc. Natl. Acad. Sci. USA, 107, 2479-2484.
[Bai 2010] Bai, Y.; Li, H.; Vu, G.P.; Gong, H.; Umamoto, S.; Zhou, T.; Lu, S.; Liu, F. Salmonella-mediated delivery of RNase P-based ribozymes for inhibition of viral gene expression and replication in human cells (2010), Proc. Natl. Acad. Sci. USA, 107, 7269-7274.
[Ellis 2009] Ellis, J.; Brown, J. The RNase P family (2009), RNA Biol., 6, 362-369.
[Marvin 2009] Marvin, M.C.; Engelke, D.R. RNase P: increased versatility through protein complexity? (2009), RNA Biol., 6, 40-42.
[Hsieh 2009b] Hsieh, J.; Fierke, C.A. Conformational change in the Bacillus subtilis RNase P holoenzyme-pre-tRNA complex enhances substrate affinity and limits cleavage rate (2009), RNA, 15, 1565-1577.
[Stamatopoulou 2010] Stamatopoulou, V.; Toumpeki, C.; Tzakos, A.; Vourekas, A.; Drainas, D. Domain architecture of the DRpp29 protein and its interaction with the RNA subunit of Dictyostelium discoideum RNase P (2010), Biochemistry, 49, 10714-10727.
[Hara 2011] Hara, T.; Terada, A.; Yamaguchi, H.; Nakashima, T.; Kakuta, Y.; Kimura, M. The contribution of peripheral stem-loops to the catalytic activity of archaeal RNase P RNA from Pyrococcus horikoshii OT3 (2011), Biosci. Biotechnol. Biochem., 75, 816-819.
[Hsieh 2010] Hsieh, J.; Koutmou, K.S.; Rueda, D.; Koutmos, M.; Walter, N.G.; Fierke, C.A. A divalent cation stabilizes the active conformation of the B. subtilis RNase P x pre-tRNA complex: a role for an inner-sphere metal ion in RNase P (2010), J. Mol. Biol., 400, 38-51.
[Cho 2011] Cho, I.M.; Kazakov, S.A.; Gopalan, V. Evidence for recycling of external guide sequences during cleavage of bipartite substrates in vitro by reconstituted archaeal RNase P (2011), J. Mol. Biol., 405, 1121-1127.
[Lai 2011] Lai, L.B.; Bernal-Bayard, P.; Mohannath, G.; Lai, S.M.; Gopalan, V.; Vioque, A. A functional RNase P protein subunit of bacterial origin in some eukaryotes (2011), Mol. Genet. Genomics, 286, 359-369.
[Gobert 2010] Gobert, A.; Gutmann, B.; Taschner, A.; Goessringer, M.; Holzmann, J.; Hartmann, R.K.; Rossmanith, W.; Giege, P. A single Arabidopsis organellar protein has RNase P activity (2010), Nat. Struct. Mol. Biol., 17, 740-744.
[Jarrous 2010] Jarrous, N.; Gopalan, V. Archaeal/eukaryal RNase P: subunits, functions and RNA diversification (2010), Nucleic Acids Res., 38, 7885-7894.
[Sinapah 2011] Sinapah, S.; Wu, S.; Chen, Y.; Pettersson, B.M.; Gopalan, V.; Kirsebom, L.A. Cleavage of model substrates by archaeal RNase P: role of protein cofactors in cleavage-site selection (2011), Nucleic Acids Res., 39, 1105-1116.
[Reiner 2011] Reiner, R.; Alfiya-Mor, N.; Berrebi-Demma, M.; Wesolowski, D.; Altman, S.; Jarrous, N. RNA binding properties of conserved protein subunits of human RNase P (2011), Nucleic Acids Res., 39, 5704-5714.
[McClain 2010b] McClain, W. Discovery of a mini-RNase P in archaea (2010), Proc. Natl. Acad. Sci. USA, 107, 22371-22372.
[Bai 2011] Bai, Y.; Gong, H.; Li, H.; Vu, G.P.; Lu, S.; Liu, F. Oral delivery of RNase P ribozymes by Salmonella inhibits viral infection in mice (2011), Proc. Natl. Acad. Sci. USA, 108, 3222-3227.
[Kazantsev 2011] Kazantsev, A.V.; Rambo, R.P.; Karimpour, S.; Santalucia, J.; Tainer, J.A.; Pace, N.R. Solution structure of RNase P RNA (2011), RNA, 17, 1159-1171.
[Koutmou 2011] Koutmou, K.S.; Day-Storms, J.J.; Fierke, C.A. The RNR motif of B. subtilis RNase P protein interacts with both PRNA and pre-tRNA to stabilize an active conformer (2011), RNA, 17, 1225-1235.
[Marvin 2011a] Marvin, M.C.; Walker, S.C.; Fierke, C.A.; Engelke, D.R. Binding and cleavage of unstructured RNA by nuclear RNase P (2011), RNA, 17, 1429-1440.
[Marvin 2011b] Marvin, M.C.; Clauder-Muenster, S.; Walker, S.C.; Sarkeshik, A.; Yates, J.R.; Steinmetz, L.M.; Engelke, D.R. Accumulation of noncoding RNA due to an RNase P defect in Saccharomyces cerevisiae (2011), RNA, 17, 1441-1450.
[Sidote 2003] Sidote, D.J.; Hoffman, D.W. NMR structure of an archaeal homologue of ribonuclease P protein Rpp29 (2003), Biochemistry, 42, 13541-13550.
[Sidote 2004] Sidote, D.J.; Heideker, J.; Hoffman, D.W. Crystal structure of archaeal ribonuclease P protein aRpp29 from Archaeoglobus fulgidus (2004), Biochemistry, 43, 14128-14138.
[Terada 2007] Terada, A.; Yoshida, T.; Kimura, M. Identification of nucleotide residues essential for RNase P activity from the hyperthermophilic archaeon Pyrococcus horikoshii OT3 (2007), Biosci. Biotechnol. Biochem., 71, 1940-1945.
[Terada 2006] Terada, A.; Honda, T.; Fukuhara, H.; Hada, K.; Kimura, M. Characterization of the archaeal ribonuclease P proteins from Pyrococcus horikoshii OT3 (2006), J. Biochem., 140, 293-298.
[Hazeyama 2013] Hazeyama, K.; Ishihara, M.; Ueda, T.; Nishimoto, E.; Nakashima, T.; Kakuta, Y.; Kimura, M. Extra-structural elements in the RNA recognition motif in archaeal Pop5 play a crucial role in the activation of RNase P RNA from Pyrococcus horikoshii OT3 (2013), Biochem. Biophys. Res. Commun., 440, 594-598.
[Ueda 2014] Ueda, T.; Yamaguchi, H.; Miyanoshita, M.; Nakashima, T.; Kakuta, Y.; Kimura, M. Characterization of the peripheral structures of archaeal RNase P RNA from Pyrococcus horikoshii OT3 (2014), J. Biochem., 155, 25-33.
[Cho 2010] Cho, I.M.; Lai, L.B.; Susanti, D.; Mukhopadhyay, B.; Gopalan, V. Ribosomal protein L7Ae is a subunit of archaeal RNase P (2010), Proc. Natl. Acad. Sci. USA, 107, 14573-14578.
[Lai 2010b] Lai, L.B.; Chan, P.P.; Cozen, A.E.; Bernick, D.L.; Brown, J.W.; Gopalan, V.; Lowe, T.M. Discovery of a minimal form of RNase P in Pyrobaculum (2010), Proc. Natl. Acad. Sci. USA, 107, 22493-2298.
[Ma 2014] Ma, X.; Lai, L.B.; Lai, S.M.; Tanimoto, A.; Foster, M.P.; Wysocki, V.H.; Gopalan, V. Uncovering the stoichiometry of Pyrococcus furiosus RNase P, a multi-subunit catalytic ribonucleoprotein complex, by surface-induced dissociation and Ion mobility mass spectrometry (2014), Angew. Chem. Int. Ed. Engl., 53, 11483-11487.
[Ishihara 2012] Ishihara, M.; Nishimoto, E.; Yamashita, S.; Kakuta, Y.; Kimura, M. A distinct binding mode of archaeal ribonuclease P proteins to RNA (2012), Biosci. Biotechnol. Biochem., 76, 2335-2337.
[Taschner 2012] Taschner, A.; Weber, C.; Buzet, A.; Hartmann, R.K.; Hartig, A.; Rossmanith, W. Nuclear RNase P of Trypanosoma brucei: a single protein in place of the multicomponent RNA-protein complex (2012), Cell Rep., 2, 19-25.
[Yandek 2013] Yandek, L.E.; Lin, H.C.; Harris, M.E. Alternative substrate kinetics of Escherichia coli ribonuclease P: determination of relative rate constants by internal competition (2013), J. Biol. Chem., 288, 8342-8354.
[Wu 2012] Wu, S.; Kikovska, E.; Lindell, M.; Kirsebom, L.A. Cleavage mediated by the catalytic domain of bacterial RNase P RNA (2012), J. Mol. Biol., 422, 204-214.
[Singh 2013] Singh, A.; Chand, D.; Pattanayak, D. Purification and characterization of potato ribonuclease P (2013), J. Plant Biochem. Biotechnol., 22, 425-433.
[Bai 2012] Bai, Y.; Sunkara, N.; Liu, F. Targeting mRNAs by engineered sequence-specific RNase P ribozymes (2012), Methods Mol. Biol., 848, 357-368.
[Goessringer 2012] Goessringer, M.; Helmecke, D.; Hartmann, R.K. Characterization of RNase P RNA activity (2012), Methods Mol. Biol., 848, 61-72.
[Gobert 2013] Gobert, A.; Pinker, F.; Fuchsbauer, O.; Gutmann, B.; Boutin, R.; Roblin, P.; Sauter, C.; Giege, P. Structural insights into protein-only RNase P complexed with tRNA (2013), Nat. Commun., 4, 1353-1360.
[Chen 2010] Chen, W.Y.; Pulukkunat, D.K.; Cho, I.M.; Tsai, H.Y.; Gopalan, V. Dissecting functional cooperation among protein subunits in archaeal RNase P, a catalytic ribonucleoprotein complex (2010), Nucleic Acids Res., 38, 8316-8327.
[Reiter 2012] Reiter, N.J.; Osterman, A.K.; Mondragon, A. The bacterial ribonuclease P holoenzyme requires specific, conserved residues for efficient catalysis and substrate positioning (2012), Nucleic Acids Res., 40, 10384-10393.
[Krehan 2012] Krehan, M.; Heubeck, C.; Menzel, N.; Seibel, P.; Schoen, A. RNase MRP RNA and RNase P activity in plants are associated with a Pop1p containing complex (2012), Nucleic Acids Res., 40, 7956-7966.
[Agrawal 2015] Agrawal, A.; Mohanty, B.K.; Kushner, S.R. Processing of the seven valine tRNAs in Escherichia coli involves novel features of RNase P (2015), Nucleic Acids Res., 42, 11166-11179.
[Lai 2014] Lai, S.M.; Lai, L.B.; Foster, M.P.; Gopalan, V. The L7Ae protein binds to two kink-turns in the Pyrococcus furiosus RNase P RNA (2014), Nucleic Acids Res., 42, 13328-13338.
[Turrini 2012] Turrini, P.C.; Loveland, J.L.; Dorit, R.L. By any other name: heterologous replacement of the Escherichia coli RNase P protein subunit has in vivo fitness consequences (2012), PLoS ONE, 7, e32456.
[Zeng 2012] Zeng, W.; Chen, Y.C.; Bai, Y.; Trang, P.; Vu, G.P.; Lu, S.; Wu, J.; Liu, F. Effective inhibition of human immunodeficiency virus 1 replication by engineered RNase P ribozyme (2012), PLoS ONE, 7, e51855.
[Howard 2013] Howard, M.J.; Liu, X.; Lim, W.H.; Klemm, B.P.; Fierke, C.A.; Koutmos, M.; Engelke, D.R. RNase P enzymes: divergent scaffolds for a conserved biological reaction (2013), RNA Biol., 10, 909-914.
[Jiang 2012] Jiang, X.; Chen, Y.C.; Gong, H.; Trang, P.; Lu, S.; Liu, F. Ribonuclease P-mediated inhibition of human cytomegalovirus gene expression and replication induced by engineered external guide sequences (2012), RNA Biol., 9, 1186-1195.
[Khanova 2012] Khanova, E.; Esakova, O.; Perederina, A.; Berezin, I.; Krasilnikov, A.S. Structural organizations of yeast RNase P and RNase MRP holoenzymes as revealed by UV-crosslinking studies of RNA-protein interactions (2012), RNA, 18, 720-728.
[Kouzuma 2003] Kouzuma, Y.; Mizoguchi, M.; Takagi, H.; Fukuhara, H.; Tsukamoto, M.; Numata, T.; Kimura, M. Reconstitution of archaeal ribonuclease P from RNA and four protein components (2003), Biochem. Biophys. Res. Commun., 306, 666-673 .
[Zwieb 2011] Zwieb, C.; Nakao, Y.; Nakashima, T.; Takagi, H.; Goda, S.; Andersen, E.; Kakuta, Y.; Kimura, M. Structural modeling of RNase P RNA of the hyperthermophilic archaeon Pyrococcus horikoshii OT3 (2011), Biochem. Biophys. Res. Commun., 414, 517-522 .
[Gao 2017] Gao, X.; Oshima, K.; Ueda, T.; Nakashima, T.; Kimura, M. A three-dimensional model of RNase P in the hyperthermophilic archaeon Pyrococcus horikoshii OT3 (2017), Biochem. Biophys. Res. Commun., 493, 1063-1068 .
[Paul 2001b] Paul, R.; Lazarevand, D.; Altman, S. Characterization of RNase P from Thermotoga maritima (2001), Nucleic Acids Res., 29, 880-885 .
[Niland 2016] Niland, C.N.; Zhao, J.; Lin, H.C.; Anderson, D.R.; Jankowsky, E.; Harris, M.E. Determination of the specificity landscape for ribonuclease P processing of precursor tRNA 5 leader sequences (2016), ACS Chem. Biol., 11, 2285-2292 .
[Derksen 2015] Derksen, M.; Mertens, V.; Pruijn, G.J. RNase P-mediated sequence-specific cleavage of RNA by engineered external guide sequences (2015), Biomolecules, 5, 3029-3050 .
[Kimura 2017] Kimura, M. Structural basis for activation of an archaeal ribonuclease P RNA by protein cofactors (2017), Biosci. Biotechnol. Biochem., 81, 1670-1680 .
[Davies-Sala 2018] Davies-Sala, C.; Jani, S.; Zorreguieta, A.; Tolmasky, M.E. Identification of the Acinetobacter baumannii ribonuclease P catalytic subunit cleavage of a target mRNA in the presence of an external guide sequence (2018), Front. Microbiol., 9, 2408 .
[Singh 2016] Singh, A.; Ramteke, A.K.; Afroz, T.; Batra, J.K. Insight into the role of histidine in RNR motif of protein component of RNase P of M. tuberculosis in catalysis (2016), IUBMB Life, 68, 178-189 .
[Howard 2015] Howard, M.J.; Klemm, B.P.; Fierke, C.A. Mechanistic Studies Reveal Similar Catalytic Strategies for Phosphodiester Bond Hydrolysis by Protein-only and RNA-dependent Ribonuclease P (2015), J. Biol. Chem., 290, 13454-13464 .
[Walczyk 2016a] Walczyk, D.; Goessringer, M.; Rossmanith, W.; Zatsepin, T.S.; Oretskaya, T.S.; Hartmann, R.K. Analysis of the cleavage mechanism by protein-only RNase P using precursor tRNA substrates with modifications at the cleavage site (2016), J. Mol. Biol., 428, 4917-4928 .
[Goessringer 2017] Goessringer, M.; Lechner, M.; Brillante, N.; Weber, C.; Rossmanith, W.; Hartmann, R.K. Protein-only RNase P function in Escherichia coli viability, processing defects and differences between PRORP isoenzymes (2017), Nucleic Acids Res., 45, 7441-7454 .
[Perederina 2018] Perederina, A.; Berezin, I.; Krasilnikov, A.S. In vitro reconstitution and analysis of eukaryotic RNase P RNPs (2018), Nucleic Acids Res., 46, 6857-6868 .
[Bonnard 2016] Bonnard, G.; Gobert, A.; Arrive, M.; Pinker, F.; Salinas-Giege, T.; Giege, P. Transfer RNA maturation in Chlamydomonas mitochondria, chloroplast and the nucleus by a single RNase P protein (2016), Plant J., 87, 270-280 .
[Zhou 2015] Zhou, W.; Karcher, D.; Fischer, A.; Maximova, E.; Walther, D.; Bock, R. Multiple RNA processing defects and impaired chloroplast function in plants deficient in the organellar protein-only RNase P enzyme (2015), PLoS ONE, 10, e0120533 .
[Nickel 2017] Nickel, A.I.; Waeber, N.B.; Goessringer, M.; Lechner, M.; Linne, U.; Toth, U.; Rossmanith, W.; Hartmann, R.K. Minimal and RNA-free RNase P in Aquifex aeolicus (2017), Proc. Natl. Acad. Sci. USA, 114, 11121-11126 .
[Walczyk 2016b] Walczyk, D.; Willkomm, D.K.; Hartmann, R.K. Bacterial type B RNase P functional characterization of the L5.1-L15.1 tertiary contact and antisense inhibition (2016), RNA, 22, 1699-1709 .
[Liu 2016] Liu, J.; Shao, L.; Trang, P.; Yang, Z.; Reeves, M.; Sun, X.; Vu, G.P.; Wang, Y.; Li, H.; Zheng, C.; Lu, S.; Liu, F. Inhibition of herpes simplex virus 1 gene expression and replication by RNase P-associated external guide sequences (2016), Sci. Rep., 6, 27068 .
[Madrigal-Carrillo 2019] Madrigal-Carrillo, E.A.; Diaz-Tufinio, C.A.; Santamaria-Suarez, H.A.; Arciniega, M.; Torres-Larios, A. A screening platform to monitor RNA processing and protein-RNA interactions in ribonuclease P uncovers a small molecule inhibitor (2019), Nucleic Acids Res., 47, 6425-6438.